Relations of Homo sapiens PDS5A in PhosphoSitePlus, through Pathway Commons

PDS5A has its phosphorylation controlled by ATM [PMID 36469004].